Possible Homo sapiens genes, matched automatically to the figure's text: H2AX, MIR421, ATM, ATR, CDC25A, BCL2, BRCA1, CDK2, MIR890, BRCA2, MIR630, MIR9-2, PDCD4, RAD52

Caption: Schematic diagram representing chromosomal DNA and the major components of the DDR signaling pathway (top). Major and minor components of the DDR pathway are arranged in columns based on the aspect of the DDR in which the proteins participate (bottom). miRNAs that interact with individual DDR components are shown in magenta. (1) miRNAs affect DDR sensors: miR-24 [], miR-138 [] and miR-542-3p [] target H2AX; (2) miRNAs affect DDR mediators: miR-421 [], miR-101 [], miR-203 [], miR-18a [], miR-106a [] and miR-27a [] target ATM; and miR-185 [] targets ATR; (3) miRNAs affect DNA repair by homologous recombination (HR): miR-9 [], miR-24 [], miR-182 [] and let-7 [] target BRCA1; let-7 [] targets BRCA2; miR-145 [] targets RAD6 and RAD18; miR-34a [], miR-506 [], miR-107 [], miR-103 [], miR-96 [] and miR-155 [] target RAD51; miR-92 [] targets RAD21; miR-210 [] and miR-373 [] target RAD52; miR-205 [] targets ZEB1 and UBC13; and miR-3940-5p [] targets XRCC2; (4) miRNAs affect DNA repair by nonhomologous end joining (NHEJ): miR-101 [] targets DNA-PK; and miR-890 [] targets Ku80; (5) miRNAs affect cell cycle checkpoint: miR-15 [], miR-497 [] and let-7 [] target CHK1; miR-630 [], miR-504 [], miR-125b [] and miR-375 [] target p53; miR-106b [], miR-17 [] and miR-92 [] target p21; miR-124a [], miR-885-5p [], and miR-188-5p [] target CDK2; miR-582-5p [] targets CDK1; miR-200c [] targets TBK1; miR-17 [] and miR-20a [] target FBXO31; miR-15 [], miR-155 [], miR-497 [], and miR-890 [] target WEE1; miR-16 [], miR-21 [], and miR-449a/b [] target CDC25A; and miR-638 [] targets SMC1A; and (6) miRNAs affect apoptosis: miR-15 [], miR-497 [], let-7 [], and miR-155 [] target CHK1; miR-630 [], miR-504 [], miR-125b [], and miR-375 [] target p53; miR-205 [] targets E2F1 and BCL-2; miR-16 [] and miR-15 [] target BCL-2; miR-193a-3p [] targets MCL-1; miR-155 [] targets Apaf-1; miR-200c [] targets TBK1; and miR-21 [] targets PTEN and PDCD4. MRN: MRE11/RAD50/NSB1 complex.
Paper: MicroRNAs, DNA Damage Response, and Cancer Treatment. Mingyang He, et al. Int J Mol Sci. 2016 Dec;17(12):2087. PMC5187887, F1
Pathway figure: Schematic diagram representing chromosomal DNA and the major components of the DDR signaling pathway (top)
